LPS O-antigen biosynthesis in Yersinia enterocolitica serotype O:8 / biotype 1B (strain NCTC 13174 / 8081)

Class: Bacterial outer membrane biogenesis

Member: GDP-mannose 4,6-dehydratase, gene gmd (YE3075), UniProt Q56872, EC 4.2.1.47
  GDP-alpha-D-mannose = GDP-4-dehydro-alpha-D-rhamnose + H2O [RHEA:23820]
  Cofactors: NADP(+)
  Evidence for the pathway: experimental (PMID:8932701)
